Organism: Homo sapiens
Category: Drug Action

## Reactions and transport
1. Transport: Imatinib [Extracellular Space] => Imatinib [Cytoplasm]; transporter: Solute carrier family 22 member 1 (SLC22A1)
2. Transport: Imatinib [Cytoplasm] => Imatinib [Extracellular Space]; transporter: Multidrug resistance protein 1 (ABCB1)

## Regulation
Ras activates (+) RAF
BCR-ABL/GRB2/GAB2/SOS1 complex (BCR-ABL1, GRB2, GAB2, SOS1) activates (+) Ras
MEK activates (+) MAPK
RAF activates (+) MEK
BCR-ABL/CRK/CRKL/CBL/PI3K complex (CRKL, BCR-ABL1, CRK, CBL, PIK3R1) activates (+) Akt
BCR-ABL/GRB2/GAB2/SOS1 complex (BCR-ABL1, GRB2, GAB2, SOS1) activates (+) BCR-ABL/CRK/CRKL/CBL/PI3K complex (CRKL, BCR-ABL1, CRK, CBL, PIK3R1)
Akt inhibits (-) FOXO
S-phase kinase-associated protein 2 (SKP2) inhibits (-) cyclin-dependent kinase inhibitor 1B
Akt activates (+) S-phase kinase-associated protein 2 (SKP2)
Serine/threonine-protein kinase mTOR (MTOR) activates (+) 70 kDa ribosomal protein S6 kinase
Akt activates (+) Serine/threonine-protein kinase mTOR (MTOR)
Bcl2-associated agonist of cell death (BAD) inhibits (-) Bcl-2-like protein 1 (BCL2L1)
Akt inhibits (-) Bcl2-associated agonist of cell death (BAD)
E3 ubiquitin-protein ligase Mdm2 (MDM2) inhibits (-) Cellular tumor antigen p53 (TP53)
Akt activates (+) E3 ubiquitin-protein ligase Mdm2 (MDM2)
BCR-ABL/GRB2/GAB2/SOS1 complex (BCR-ABL1, GRB2, GAB2, SOS1) activates (+) Tyrosine-protein kinase JAK2 (JAK2)
BCR-ABL/GRB2/GAB2/SOS1 complex (BCR-ABL1, GRB2, GAB2, SOS1) activates (+) STAT5A homodimer complex
Tyrosine-protein kinase JAK2 (JAK2) activates (+) STAT5A homodimer complex
Imatinib inhibits (-) BCR-ABL
Tyrosine-protein kinase JAK2 (JAK2) activates (+) Myc proto-oncogene protein (MYC)

## Proteins
Ras; RAF; MEK; MAPK; Akt; S-phase kinase-associated protein 2 (SKP2, Q13309); E3 ubiquitin-protein ligase CBL (CBL, P22681); Serine/threonine-protein kinase mTOR (MTOR, P42345); Ribosomal protein S6 kinase beta-1 (RPS6KB1, P23443); Phosphatidylinositol 3-kinase regulatory subunit alpha (PIK3R1, P27986); Bcl2-associated agonist of cell death (BAD, Q92934); GRB2-associated-binding protein 2 (GAB2, Q9UQC2); Cyclin-dependent kinase inhibitor 1B (CDKN1B, P46527); Solute carrier family 22 member 1 (SLC22A1, O15245); Bcl-2-like protein 1 (BCL2L1, Q07817); Growth factor receptor-bound protein 2 (GRB2, P62993); Cellular tumor antigen p53 (TP53, P04637); Tyrosine-protein kinase JAK2 (JAK2, O60674); Signal transducer and activator of transcription 5A (STAT5A, P42229); Myc proto-oncogene protein (MYC, P01106); Son of sevenless homolog 1 (SOS1, Q07889); Adapter molecule crk (CRK, P46108); Bcr-abl1 fusion protein (BCR-ABL1, A8E194); E3 ubiquitin-protein ligase Mdm2 (MDM2, Q00987); Multidrug resistance protein 1 (ABCB1, P08183); FOXO; Crk-like protein (CRKL, P46109)

## Metabolites
Imatinib

## Summary
Imatinib is a tyrosine kinase inhibitor used to treat cancers such as chronic myelogenous leukemia (CML), a cancer characterized by increased and unregulated growth of white blood cells in the bone marrow and the accumulation of these cells in the blood. The cause of CML pathophysiology is the BCR-ABL fusion protein - the result of a genetic abnormality known as the Philadelphia chromosome in which Abelson Murine Leukemia viral oncogene homolog 1 (ABL1) translocates within the Breakpoint Cluster Region (BCR) gene on chromosome 22. BCR-ABL is a cytoplasm-targeted constitutively active tyrosine kinase that activates several oncogenic pathways which promote increased cell proliferation and survival including the MAPK/ERK Pathway, the JAK-STAT Pathway, and the PI3K/Akt pathway. Imatinib inhibits BCR-ABL activity by binding a highly conserved ATP binding site to effectively lock the tyrosine kinase in an inactive conformation. As a result, phosphate is unable to be transferred from ATP to activate oncogenic signalling cascades. For greater detail, refer to the pathway titled BCR-ABL Action in CML Pathogenesis. Imatinib resistance in the form of BCR-ABL mutations (e.g. T315I) is an ongoing challenge. Next generation inhibitors have been developed to combat this resistance, but further research is necessary.

## References
PMID 17853901, PMID 21098337, PMID 22156549, PMID 15315971, PMID 1322798, PMID 10051406, PMID 8491186, PMID 10068651, PMID 9628581, PMID 16554811, PMID 22827337, PMID 11868160, PMID 17143285, PMID 1630456, PMID 8378094, PMID 8657152, PMID 8361759, PMID 15461802

Pathway: Imatinib Inhibition of BCR-ABL (SMP0031694, PW032592)